PAPPA2 (Homo sapiens): relations recorded in Comparative Toxicogenomics Database
Pathway Commons computed the links between genes from records about chemicals. Many just mean that two genes share a chemical or a treatment in the cited papers.

PAPPA2 is affected by CGP 52608 [PMID 28238834]; Copper [PMID 20971185]; Diallyl sulfide [PMID 36758788]; aflatoxin B1 [PMID 27153756]; all-trans-retinoic acid [PMID 21934132]; aristolochic acid A [PMID 33212167]; avobenzone [PMID 31016361]; benzo[a]pyrene [PMID 27901495]; bis(2-ethylhexyl) phthalate [PMID 31163220]; diallyl disulfide [PMID 36758788]; disodium selenite [PMID 24383545]; doxorubicin [PMID 29803840]; fluvastatin [PMID 16996129]; hydrogen peroxide [PMID 26339600]; perfluorooctanoic acid [PMID 36326898]; sodium arsenite [PMID 29361514, 34032870]; sunitinib [PMID 31533062]; valproic acid [PMID 24383497, 25979313, 29154799]; zoledronic acid [PMID 16996129, 24714768].
PAPPA2 is in a complex with RORA.